Type: synthetic organic, approved drug

Targets:
β1-adrenoceptor [ADRB1] (antagonist; pKi 8.3-9.0; human; PMID 15060759, 15655528, 14645666, 41485077, 32832874)
β1-adrenoceptor [ADRB1] (antagonist; pA2 8.5-9.0; human; PMID 15716385)
β2-adrenoceptor [ADRB2] (antagonist; pKi 9.7-10.0; human; PMID 15655528, 41485077, 32832874)
β3-adrenoceptor [ADRB3] (antagonist; pA2 6.6-6.9; human; PMID 16129733)
β3-adrenoceptor [ADRB3] (antagonist; pKi 6.8; human; PMID 15655528, 21152092)

Ligand: timolol